Transcription factor: PBX3 (PBX homeobox 3)
Species: Homo sapiens
Database: OmniPath curated transcription factor targets

Targets, with the resources that list them (464):
- MMRN2: ENCODE-distal
- MRPL18 (mitochondrial ribosomal protein L18): ENCODE-proximal
- ATG9A: ENCODE-proximal
- ZC3H7A: ENCODE-distal
- LIN37: ENCODE-proximal
- CORO1A: ENCODE-distal
- ATP6AP1: ENCODE-proximal
- RPL18A: ENCODE-proximal
- CHPF2: ENCODE-proximal
- LMAN2: ENCODE-proximal
- COL9A2: ENCODE-distal
- RHPN1-AS1: ENCODE-proximal
- UPK1B (uroplakin 1B): ENCODE-distal
- NUMB: ENCODE-proximal
- IRF2: ENCODE-distal
- LRCH4: ENCODE-proximal
- RNF5: ENCODE-proximal
- AKAP8L: ENCODE-proximal
- HSPA2: ENCODE-proximal
- ANKZF1: ENCODE-proximal
- ELMO2: ENCODE-proximal
- DIAPH3: DoRothEA, ENCODE-proximal, ReMap
- VPS35: ENCODE-proximal
- OSBP: ENCODE-proximal
- KAT6B: DoRothEA, ENCODE-proximal, ReMap
- HYCC1: ENCODE-proximal
- HNRNPR: ENCODE-proximal
- XPO1: ENCODE-proximal
- PROSER3: ENCODE-proximal
- ZC3H6: ENCODE-proximal
- KRT14: ENCODE-distal
- NOTUM: ENCODE-distal
- HBP1: ENCODE-proximal
- NIPAL3: ENCODE-proximal
- CBLB: DoRothEA, ENCODE-proximal, ReMap
- PDZD7: ENCODE-proximal
- UGP2: ENCODE-proximal
- CEBPG: ENCODE-proximal
- ZNF143: ENCODE-proximal
- SLC45A2: ENCODE-distal
- ACOT8: ENCODE-proximal
- OSBPL2: ENCODE-proximal
- BCAS3: DoRothEA, ENCODE-proximal, ReMap
- PGAP2: ENCODE-proximal
- CEACAM5: ENCODE-distal
- CYTH2: ENCODE-proximal
- FANCA: ENCODE-distal
- RPL36AL: ENCODE-proximal
- ARPC1A: ENCODE-distal
- ACTR1A: ENCODE-proximal
- GRHL3: ENCODE-distal
- SP1: ENCODE-proximal
- SCAND2P: ENCODE-proximal
- SDR42E1: ENCODE-distal
- ZRANB3: ENCODE-proximal
- CHD6: ENCODE-distal, ENCODE-proximal
- ITGAX: ENCODE-distal
- KLF6: DoRothEA, ENCODE-distal, ReMap
- PDXP: ENCODE-proximal
- IFI27: ENCODE-distal
- CYP1B1: ENCODE-distal
- RAB38 (RAB38, member RAS oncogene family): ENCODE-distal
- ABCA7: ENCODE-proximal
- MPHOSPH8: ENCODE-proximal
- ERCC2: ENCODE-proximal
- AKTIP: ENCODE-proximal
- HAPSTR1: ENCODE-proximal
- DARS1: ENCODE-distal
- MYH10: ENCODE-proximal
- TLR1: ENCODE-distal
- AFTPH: ENCODE-distal
- TRAFD1: ENCODE-proximal
- ISOC2: ENCODE-proximal
- SLFN5: ENCODE-proximal
- TUBB4B: ENCODE-proximal
- CTTNBP2NL: ENCODE-proximal
- IP6K1: ENCODE-proximal
- ZBTB20: DoRothEA, ENCODE-proximal, ReMap
- GFI1: ENCODE-distal
- TRAPPC11: ENCODE-proximal
- TDRKH: ENCODE-proximal
- ZNF564: ENCODE-proximal
- KDM6A: ENCODE-proximal
- KANK3: ENCODE-proximal
- TPCN1: ENCODE-proximal
- RFX1: ENCODE-proximal
- ITGAL: ENCODE-distal
- AMD1 (adenosylmethionine decarboxylase 1): ENCODE-proximal
- KLK6: ENCODE-distal
- HLA-DRB1: ENCODE-distal
- SERINC2: ENCODE-distal
- MLLT1: ENCODE-proximal
- KLK9 (kallikrein related peptidase 9): ENCODE-distal
- DCAF15: ENCODE-proximal
- SPSB3: ENCODE-proximal
- SPRYD3: ENCODE-proximal
- FHIT: ENCODE-proximal
- HLA-DPB1: ENCODE-distal
- RALGPS1: ENCODE-proximal
- DCTN4: ENCODE-proximal
- TEPSIN (TEPSIN adaptor related protein complex 4 accessory protein): ENCODE-proximal
- CHD8: ENCODE-proximal
- SUFU: ENCODE-proximal
- ZNF174: ENCODE-proximal
- YJU2: ENCODE-proximal
- SLC39A3: ENCODE-proximal
- TXNDC16: ENCODE-proximal
- GSC: ENCODE-distal
- NR3C2: ENCODE-proximal
- GJB5: ENCODE-distal
- POLR3A: ENCODE-proximal
- GJB4: ENCODE-distal
- NF2: ENCODE-proximal
- SIN3A: ENCODE-proximal
- ZNF555: ENCODE-proximal
- CCDC28B: ENCODE-distal
- KRT13: ENCODE-distal
- IRAG2: ENCODE-distal
- NPNT: ENCODE-distal
- FLAD1: ENCODE-proximal
- CYB5R5: ENCODE-proximal
- TFCP2L1: ENCODE-distal
- PPP3CA: DoRothEA, ENCODE-proximal, ReMap
- NBR1: ENCODE-proximal
- HCST: ENCODE-distal
- DCAF7: ENCODE-proximal
- SBSN: ENCODE-distal
- HLA-DQB1: ENCODE-distal
- SP2: ENCODE-proximal
- GJB3: ENCODE-distal
- AP4M1: ENCODE-proximal
- CREB3L4: ENCODE-proximal
- ERAP1: ENCODE-proximal
- APPL1: ENCODE-proximal
- CNOT3: ENCODE-proximal
- PTK2B: ENCODE-proximal
- PXMP4: ENCODE-proximal
- KMT5C: ENCODE-proximal
- PSMB3: ENCODE-proximal
- CENPA: ENCODE-proximal
- CCNL2: ENCODE-proximal
- IRX4: ENCODE-distal
- BCAS4: ENCODE-distal
- ZNF519: ENCODE-proximal
- CNFN: ENCODE-distal
- MAML1: ENCODE-proximal
- KMT5A: ENCODE-proximal
- DRC3: ENCODE-proximal
- HLA-DMB: ENCODE-distal
- TMEM160: ENCODE-proximal
- NUP98: ENCODE-proximal
- RAB40C: ENCODE-proximal
- DNM2: ENCODE-proximal
- MSANTD4: ENCODE-proximal
- SULT2A1: ENCODE-distal
- ANKRD27: ENCODE-proximal
- KHSRP: ENCODE-proximal
- KRT5: ENCODE-distal
- MS4A1: ENCODE-distal
- CAP1: ENCODE-distal
- KRT19: ENCODE-distal
- TNS4: ENCODE-distal
- CHLSN: ENCODE-proximal
- ANP32A: ENCODE-proximal
- ADIRF: ENCODE-distal
- ITFG2: ENCODE-proximal
- MED30: ENCODE-proximal
- ATP5F1B (ATP synthase F1 subunit beta): ENCODE-proximal
- FCER2: ENCODE-distal
- AURKB: ENCODE-distal
- FUT3: ENCODE-distal
- UBP1: ENCODE-proximal
- DCUN1D4: ENCODE-proximal
- MYH9: DoRothEA, ENCODE-proximal, ReMap
- KRT6C: ENCODE-distal
- MLPH: ENCODE-distal
- TNRC6B: DoRothEA, ENCODE-proximal, ReMap
- ANKRD54: ENCODE-proximal
- MACO1: ENCODE-proximal
- KLK8: ENCODE-distal
- RPLP0: ENCODE-proximal
- XAB2 (XPA binding protein 2): ENCODE-proximal
- ZSWIM3: ENCODE-proximal
- RRBP1: ENCODE-proximal
- RBM39: ENCODE-proximal
- USP5: ENCODE-proximal
- KIF1B (kinesin family member 1B): ENCODE-proximal
- HNRNPL: ENCODE-proximal
- CDCA3: ENCODE-proximal
- ACTR2: ENCODE-proximal
- RGS9BP: ENCODE-proximal
- ZCCHC7: ENCODE-distal
- GSDMA: ENCODE-distal
- DSC2: ENCODE-distal
- HIP1: ENCODE-proximal
- KLHL25: ENCODE-proximal
- GOLPH3L: ENCODE-proximal
- GATAD2B: ENCODE-proximal
- RBM15: ENCODE-proximal
- PGCKA1: ENCODE-distal
- R3HDM1: ENCODE-proximal
- EIF2AK3: ENCODE-proximal
- TINAGL1: ENCODE-distal
- NAIF1: ENCODE-proximal
- ENSA: ENCODE-proximal
- NFE2L1: ENCODE-proximal
- KHDRBS2: ENCODE-proximal
- RRAGC: ENCODE-proximal
- P2RY8: DoRothEA, ENCODE-distal, ReMap
- SPC24: ENCODE-proximal
- FAHD2B: ENCODE-distal
- PLCL1: DoRothEA, ENCODE-proximal, ReMap
- WFS1: ENCODE-proximal
- RNF34 (ring finger protein 34): ENCODE-proximal
- SMARCA2: ENCODE-proximal
- MPZL1: ENCODE-proximal
- G3BP1: ENCODE-proximal
- HIBADH: ENCODE-proximal
- ARVCF: ENCODE-proximal
- MYO1B: DoRothEA, ENCODE-distal, ReMap
- BBX: ARACNe-GTEx, DoRothEA, ENCODE-proximal, ReMap
- CYB561A3: ENCODE-distal
- MAP3K3: ENCODE-proximal
- CEP131: ENCODE-proximal
- FKBP8: ENCODE-proximal
- TRIM32: ENCODE-proximal
- FLG: ENCODE-distal
- OPTN: ENCODE-distal
- ARMH1: ENCODE-proximal
- H2AZ2: ENCODE-proximal
- RUVBL1: ENCODE-proximal
- FRMD5: ENCODE-proximal
- ZSWIM4: ENCODE-proximal
- MEAK7: ENCODE-proximal
- RHD (Rh blood group D antigen): ENCODE-distal
- LY86: ENCODE-distal
- XG: ENCODE-distal
- STIP1: ENCODE-proximal
- CEACAM6: ENCODE-distal
- GATAD2A: ENCODE-proximal
- PANK2: ENCODE-proximal
- HVCN1: ENCODE-distal
- HNRNPK: ENCODE-proximal
- SLC39A1: ENCODE-proximal
- RAB5B: ENCODE-proximal
- ZNF141: ENCODE-proximal
- ERI3: ENCODE-proximal
- PDP2: ENCODE-proximal
- LMTK2: ENCODE-proximal
- ID2: ENCODE-proximal
- DSG3: ENCODE-distal
- RFX2: ENCODE-proximal
- RBM27 (RNA binding motif protein 27): ENCODE-proximal
- KCTD7: ENCODE-proximal
- ASTN2: ENCODE-proximal
- LAMA3: DoRothEA, ENCODE-distal, ReMap
- AP2A1: ENCODE-proximal
- SHKBP1: ENCODE-proximal
- CD37: ENCODE-distal
- POU2F2: ENCODE-distal
- CAPS (calcyphosine): ENCODE-distal
- RAB8A: ENCODE-proximal
- FYN: DoRothEA, ENCODE-proximal, JASPAR, ReMap
- ALKBH7: ENCODE-proximal
- HLA-DPA1: ENCODE-distal
- PRMT1: ENCODE-proximal
- IRF8 (interferon regulatory factor 8): ENCODE-proximal
- KRT6A: ENCODE-distal
- KLK11: ENCODE-distal
- KRTDAP: ENCODE-distal
- ETV5: ENCODE-proximal
- CSF2: ENCODE-distal
- STT3A: ENCODE-proximal
- BTD: ENCODE-proximal
- PSMB9: ENCODE-distal
- RAB11B: ENCODE-proximal
- TMEM53: ENCODE-proximal
- PRKACA: ENCODE-proximal
- TOP2A: ENCODE-proximal
- C16orf54: ENCODE-distal
- AARS1 (alanyl-tRNA synthetase 1): ENCODE-proximal
- CLSTN3: ENCODE-proximal
- ACAP2: ENCODE-proximal
- SLC25A42: ENCODE-proximal
- FANCF: ENCODE-proximal
- RPL7: ENCODE-distal
- NUBP2: ENCODE-proximal
- WBP1: ENCODE-proximal
- H2AJ: ENCODE-proximal
- GPR108: ENCODE-proximal
- ACYP1 (acylphosphatase 1): ENCODE-proximal
- LAT: ENCODE-distal
- DSG1 (desmoglein 1): ENCODE-distal
- NXT1: ENCODE-proximal
- RUNX3: ENCODE-distal
- CCDC61: ENCODE-proximal
- TP53BP1: ENCODE-proximal
- CDH15: ENCODE-proximal
- DRC10: ENCODE-proximal
- PNKD (PNKD metallo-beta-lactamase domain containing): ENCODE-proximal
- IVL: ENCODE-distal
- TRIM35: ENCODE-proximal
- KLK10: ENCODE-distal
- IGFL1: ENCODE-distal
- PDE6D: ENCODE-proximal
- MAF1: ENCODE-proximal
- ZSWIM1: ENCODE-proximal
- IL4I1: ENCODE-distal
- RPS11: ENCODE-proximal
- SAP30L: ENCODE-proximal
- CDR2: ENCODE-proximal
- ZMYM2: ENCODE-proximal
- PDIA6: ENCODE-proximal
- KRT31: ENCODE-distal
- CHCHD2: ENCODE-proximal
- HLA-DQA1: ENCODE-distal
- CCT3: ENCODE-proximal
- KLK5: ENCODE-distal
- PRC1: ENCODE-proximal
- FBXW7: ENCODE-distal
- MYL2: ENCODE-distal
- HLA-DQA2: ENCODE-distal
- RWDD4: ENCODE-proximal
- HLTF: ENCODE-proximal
- DNAJB5: ENCODE-proximal
- UVRAG: ENCODE-proximal
- CRYZL1: ENCODE-distal, ENCODE-proximal
- AFAP1L2: ENCODE-distal
- EPM2AIP1: ENCODE-proximal
- ORC2: ENCODE-proximal
- FBXO24: ENCODE-proximal
- ITSN1: ENCODE-proximal
- ETFB: ENCODE-distal
- ZNF281: ENCODE-proximal
- PPIA: ENCODE-proximal
- PHTF2 (putative homeodomain transcription factor 2): ENCODE-proximal
- CD79A: ENCODE-distal
- TOM1L2: ENCODE-proximal
- DMKN: ENCODE-distal
- MXD4: ENCODE-proximal
- SPIB: ENCODE-distal
- ZNF687: ENCODE-proximal
- HNRNPAB: ENCODE-proximal
- MRPL28: ENCODE-proximal
- BAZ1B: ENCODE-proximal
- LSR: ENCODE-distal
- SEPHS2 (selenophosphate synthetase 2): ENCODE-proximal
- KRT75: ENCODE-distal
- EVI5L (ecotropic viral integration site 5 like): ENCODE-proximal
- MRPL37: ENCODE-proximal
- NDUFAF8: ENCODE-proximal
- ANKRD11: ENCODE-proximal
- FKBP14: ENCODE-proximal
- CHCHD7: ENCODE-proximal
- CACNG4: ENCODE-distal
- HLA-DRA: ENCODE-distal
- RPUSD3: ENCODE-proximal
- CRYBG1: ENCODE-distal
- RNASE7: ENCODE-distal
- ZNF101: ENCODE-proximal
- KLC3: ENCODE-distal
- SLC26A2: ENCODE-proximal
- ZMYM5: ENCODE-proximal
- PKNOX1: ENCODE-proximal
- MYH14: ENCODE-distal
- TMEM161A: ENCODE-proximal
- MRTFA: ENCODE-proximal
- SPN: ENCODE-distal
- FRYL: ENCODE-proximal
- GLRX5: ENCODE-proximal
- ST14: ENCODE-distal
- CANX: ENCODE-proximal
- OXLD1: ENCODE-proximal
- AKAP13: DoRothEA, ENCODE-proximal, ReMap
- NAPSA: ENCODE-distal
- ALKBH5: ENCODE-proximal
- PROM2: ENCODE-distal
- SDR16C5: ENCODE-distal
- DSC1: ENCODE-distal
- HLA-DMA: ENCODE-distal
- ABHD2: ENCODE-proximal
- SRCAP: ENCODE-distal
- KLK7: ENCODE-distal
- CD19: ENCODE-distal
- TLR10: ENCODE-distal
- TRAF2: ENCODE-proximal
- CYB5A: ENCODE-proximal
- ENO1 (enolase 1): ENCODE-proximal
- IER5L: ENCODE-proximal
- CGGBP1: ENCODE-proximal
- PRKD2: ENCODE-proximal
- CEACAM21: ENCODE-distal
- FXYD3 (FXYD domain containing ion transport regulator 3): ENCODE-distal
- JUP: ENCODE-proximal
- RAB5C: ENCODE-proximal
- HRAS: ENCODE-proximal
- INHBB: ENCODE-distal
- AFG2B: ENCODE-proximal
- RPN2: ENCODE-proximal
- EIF4A1: ENCODE-proximal
- ANKHD1: ENCODE-proximal
- SCEL: ENCODE-distal
- PPP2CA: ENCODE-distal
- MGAT2: ENCODE-proximal
- CD7: ENCODE-distal
- ORMDL1: ENCODE-proximal
- IGFL3: ENCODE-distal
- ZSCAN32: ENCODE-proximal
- BPGM: ENCODE-proximal
- TMEM60: ENCODE-proximal
- SFXN3 (sideroflexin 3): ENCODE-proximal
- FMN1: DoRothEA, ENCODE-distal, ReMap
- EHBP1: ENCODE-proximal
- TTBK2: ENCODE-proximal
- TMEM45A: ENCODE-proximal
- ABHD8: ENCODE-proximal
- FBH1: ENCODE-proximal
- KIAA0930: ENCODE-distal
- TCERG1: ENCODE-proximal
- HDAC4: DoRothEA, ENCODE-proximal, ReMap
- SLC25A25: ENCODE-proximal
- PLAG1: ENCODE-proximal
- GTPBP1 (GTP binding protein 1): ENCODE-proximal
- TMEM154: ENCODE-distal
- TNFRSF17: ENCODE-distal
- AAMP: ENCODE-proximal
- MGLL: DoRothEA, ENCODE-distal, ReMap
- NFATC2IP: ENCODE-proximal
- PPM1B: ENCODE-proximal
- RHPN1: ENCODE-proximal
- CRCT1: ENCODE-distal
- CREB3L2: ENCODE-proximal
- PACSIN2: DoRothEA, ENCODE-proximal, HOCOMOCO, ReMap
- SNX32: ENCODE-proximal
- FGF8: CollecTRI, SIGNOR; PMID 10026229
- AGPAT1: ENCODE-proximal
- TARS2: ENCODE-proximal
- KDM4B: DoRothEA, ENCODE-proximal, ReMap
- TSPOAP1: ENCODE-proximal
- COQ8B: ENCODE-proximal
- KCTD9: ENCODE-proximal
- SHARPIN: ENCODE-proximal
- PWWP2A: ENCODE-proximal
- CCDC137: ENCODE-proximal
- KRT1 (keratin 1): ENCODE-distal
- HDGFL2: ENCODE-proximal
- ST6GALNAC2: ENCODE-distal
- MTOR: ENCODE-proximal
- ANKRD16: ENCODE-proximal
- KRT15: ENCODE-distal
- TANGO2: ENCODE-proximal
- SLC46A3 (solute carrier family 46 member 3): ENCODE-proximal
- RAB3A: ENCODE-proximal
- RSBN1L: ENCODE-proximal
- SPATC1L: ENCODE-proximal
- GPR132: DoRothEA, ENCODE-distal, ReMap
- AK2: ENCODE-proximal
- NPHP4: ENCODE-proximal
- SLC35D4 (solute carrier family 35 member D4): DoRothEA, ENCODE-distal, ReMap
- SSBP2: ENCODE-proximal
- IFT27: ENCODE-proximal
- HNRNPC: ENCODE-proximal
- APLP2: ENCODE-distal
- FMNL3: ENCODE-proximal
